agnestin A, agnestin B biosynthetic gene cluster from Paecilomyces divaricatus (MIBiG BGC0002062)

Organism: Paecilomyces divaricatus (NCBI taxon 644132)
Biosynthetic class: PKS
Locus: MH898872.1, positions 1-34222. Evidence linking the locus to the compound: Knock-out studies
Annotation: completeness unknown, quality questionable.

Compounds
- agnestin A: SMILES CC1=CC2=C(C(=O)C3=C(C=CC=C3O)O2)[C@@H](C(=O)O)[C@H]1O; database ids npatlas:NPA026367, pubchem:146672232
- agnestin B: SMILES C[C@]12CC3=C(C(=O)C4=C(C=CC=C4O)O3)[C@@H](C(=O)O1)[C@H]2O; database ids npatlas:NPA026368, pubchem:146682814

Genes, in cluster order
- AgnL12 (QBG38876.1; 433 aa, - strand): MFS transporter. predicted role: transport
- AgnL11 (QBG38877.1; 684 aa, + strand): transcription factor
- Agn10 (QBG38878.1; 404 aa, - strand): transcription factor
- AgnL9 (QBG38879.1; 439 aa, - strand): transcriptional coactivator. predicted role: biosynthetic, additional
- AgnL8 (QBG38880.1; 174 aa, + strand): dehydratase
- AgnL7 (QBG38881.1; 314 aa, + strand): hydrolase. predicted role: biosynthetic, additional
- AgnL6 (QBG38882.1; 268 aa, - strand): reductase. predicted role: biosynthetic, additional; domain order PKS_KR
- AgnL5 (QBG38883.1; 161 aa, + strand): hypothetical protein
- AgnL4 (QBG38884.1; 262 aa, + strand): oxidoreductase
- AgnL3 (QBG38885.1; 460 aa, + strand): Baeyer-Villiger monoxygenase
- AgnL2 (QBG38886.1; 164 aa, + strand): anthrone oxidase
- AgnL1 (QBG38887.1; 149 aa, - strand): decarboxylase
- Agnpks1 (QBG38888.1; 1807 aa, - strand): nr-PKS. predicted role: biosynthetic; domain order SAT - PKS_KS(Iterative-KS) - PKS_AT - PT - ACP
- AgnR1 (QBG38889.1; 392 aa, - strand): oxidoreductase

References: PMID 30746079